Pathway figure: Spirotryprostatin and fumitremorgin biosynthetic pathway crosstalk involving cytochrome P450 FtmG and flavin-dependent monooxygenase FqzB
Paper: Evolution of natural product biosynthesis in the bicyclo[2.2.2]diazaoctane containing fungal indole alkaloids. Amy E. Fraley, et al. FEBS J. ;287(7):1381-1402. PMC7317620, F14
